Phospholipid metabolism in Streptococcus pneumoniae (strain Hungary19A-6)

Class: Lipid metabolism

Member: Phosphate acyltransferase, gene plsX (SPH_0137), UniProt B1I7I7, EC 2.3.1.274
  a fatty acyl-[ACP] + phosphate = an acyl phosphate + holo-[ACP] [RHEA:42292]
  Location: Cytoplasm
  Evidence for the pathway: by sequence model
Member: Glycerol-3-phosphate acyltransferase, gene plsY (SPH_0951), UniProt B1IB20, EC 2.3.1.275
  an acyl phosphate + sn-glycerol 3-phosphate = a 1-acyl-sn-glycero-3-phosphate + phosphate [RHEA:34075]
  Location: Cell membrane; Multi-pass membrane protein
  Evidence for the pathway: by sequence model
